MNXR167866: reaction in the MetaNetX namespace

Reaction: 1-hexadecanoylglycerone 3-phosphate (MNXM1061) + (9Z)-octadecenoate (MNXM1364393) = hexadecanoate (MNXM108) + 1-(9Z)-octadecenoylglycerone 3-phosphate (MNXM32961)
Mass and charge balanced.
Compounds:
- 1-hexadecanoylglycerone 3-phosphate (MNXM1061; chebi:58303), C19H35O7P, charge -2, SMILES CCCCCCCCCCCCCCCC(=O)OCC(=O)COP(=O)([O-])[O-]
- (9Z)-octadecenoate (MNXM1364393; chebi:30823), C18H33O2, charge -1, SMILES CCCCCCCC/C=C\CCCCCCCC(=O)[O-]
- hexadecanoate (MNXM108; chebi:7896), C16H31O2, charge -1, SMILES CCCCCCCCCCCCCCCC(=O)[O-]
- 1-(9Z)-octadecenoylglycerone 3-phosphate (MNXM32961; chebi:77492), C21H37O7P, charge -2, SMILES CCCCCCCC/C=C\CCCCCCCC(=O)OCC(=O)COP(=O)([O-])[O-]

The same reaction in each source database:
- Rhea 40751: 1-hexadecanoylglycerone 3-phosphate + (9Z)-octadecenoate = 1-(9Z)-octadecenoylglycerone 3-phosphate + hexadecanoate
